A KEGG ortholog group

Pathways:
- MAPK signaling pathway - yeast (map04011)

The ortholog described above: signaling mucin HKR1
KEGG ortholog K19848
Symbol: HKR1

Genes in model organisms:
- Saccharomyces cerevisiae (budding yeast): HKR1

Cross-references:
- GO: 0005034

References:
- Yabe T et al. HKR1 encodes a cell surface protein that regulates both cell wall beta-glucan synthesis and budding pattern in the yeast Saccharomyces cerevisiae. J Bacteriol 178:477-83 (1996) PMID:8550469
- Pitoniak A et al. The signaling mucins Msb2 and Hkr1 differentially regulate the filamentation mitogen-activated protein kinase pathway and contribute to a multimodal response. Mol Biol Cell 20:3101-14 (2009) PMID:19439450
